# KLHL18
Type: protein
Organism: Homo sapiens
Identifier: O94889
Protein name: Kelch-like protein 18

Targets:
1. KLHL18 up-regulates the activity of AURKA by binding. PMID 23213400
2. KLHL18 up-regulates the activity of Cullin 3-RBX1-Skp1 (complex) by binding. PMID 23213400